Meglumine
Rattus norvegicus, Comparative Toxicogenomics Database, MeSH D008536

Effects on cell and tissue processes:
- Meglumine affects channel activity, in Dental Pulp, Stem Cells, Cells, Cultured, Extracellular Space (PMID 28758259)
- Meglumine affects membrane depolarization, in Mesenteric Arteries (PMID 25323322)
- Meglumine affects membrane depolarization, in Mesenteric Arteries, Endothelial Cells (PMID 25323322)
- Meglumine affects monoatomic cation channel activity, in Cerebral Arteries, Myocytes, Smooth Muscle, Cells, Cultured (PMID 20427713)
